Pathway figure: Classical epithelial-mesenchymal transition (EMT) and alternative cell death process-driven blebbishield metastatic-witch (BMW) pathways to cancer metastasis
Paper: Classical epithelial-mesenchymal transition (EMT) and alternative cell death process-driven blebbishield metastatic-witch (BMW) pathways to cancer metastasis. Goodwin G. Jinesh, et al. Signal Transduct Target Ther. 2022;7:296. PMC9399134, F5
Candidate Homo sapiens genes, from OCR of the figure and alias matching: ZEB1, SOX2, CDH1, KRT14, VIM, TWIST1, VEGFA, CAPS, MYC, AKR1B1
Candidate Mus musculus genes, from OCR of the figure and alias matching: Zeb1, Sox2, Cdh1, Krt14, Vim, Twist1, Vegfa, pma, Myc, Aldh3a2, Akr1b1

Caption: Similarities between EMT and BMW pathways of metastasis. The non-exhaustive common signatures associated with metastasis in the context of EMT and BMW pathways are represented. The mesenchymal state of the EMT pathway is analogous to the transformed state of the BMW pathway and are executed by similar biological functions but with different tools (Top side of the figure). Likewise, the reversible epithelial state of the EMT pathway is analogous to the exit phase of blebbishield emergency program (BMW pathway) and are executed by similar biological functions but with different tools (Bottom side of the figure). The main biological functions shared by EMT and BMW pathways are represented by vertical bars. The key molecules involved in reversible/hybrid-EMT is shown in the black box (far left) and the ones involved in reversible or cell survival and death hybrid is shown in the black box (far right). PKCs protein kinase-C, TSP1 thrombospondin-1, c-IAPs cellular inhibitors of apoptotic proteins, AKRs aldo-ketoreductases, VEGF-A vascular endothelial growth factor-A, PRMT1 protein arginine methyltransferase-1, ALDH aldehyde dehydrogenases, PRC2 polycomb-repressive complex
